YNCH0004C (SGD:S000006726)
GO-CAM causal activity model. Organism: Saccharomyces cerevisiae S288C.

Annotated activities:
- YNCH0004C acts in translational elongation [curator inference: PMID 9023104]
- YNCH0004C acts in regulation of translation in response to stress [direct assay: PMID 27609601]
- YNCH0004C has ribosome binding [direct assay: PMID 27609601]
- YNCH0004C has translation repressor activity [direct assay: PMID 27609601]
- YNCH0004C has triplet codon-amino acid adaptor activity [match to sequence model: PMID 9023104]
Other statements:
- YNCH0004C (located in cytosol) [curator inference: PMID 9023104]